Ortholog: CopG family transcriptional regulator / antitoxin EndoAI
KEGG ortholog K07723
Symbol: ndoAI

Functional classification:
  KEGG Orthology (KO) > Brite Hierarchies > Protein families: genetic information processing > Transcription factors
  KEGG Orthology (KO) > Brite Hierarchies > Protein families: signaling and cellular processes > Prokaryotic defense system
  Transcription factors > Prokaryotic type > Ribbon-helix-helix > CopG family
  Prokaryotic defense system > Toxin-antitoxin system (TA system) > Type II TA system > MazF-MazE

Genes in model organisms:
  Bacillus subtilis subsp. subtilis 168: endB

Cross-references:
  COG: COG0864

References:
  Pellegrini O et al. The Bacillus subtilis ydcDE operon encodes an endoribonuclease of the MazF/PemK family and its inhibitor. Mol Microbiol 56:1139-48 (2005) doi:10.1111/j.1365-2958.2005.04606.x
